Reaction: H2O2 + 2 m-Toluidine <-> 2 H2O + 2 3-Methylanilino radical (SABIO-RK)

Armoracia rusticana: peroxidase (EC 1.11.1.7). Source: Differential substrate behaviour of phenol and aniline derivatives during oxidation by horseradish peroxidase: kinetic evidence for a two-step mechanism (PMID 15158733).
  m-Toluidine + H2O2 => H2O + 3-Methylanilino radical; rate law Ping Pong Uni-Uni Bi-Bi; pH 7; Km(H2O2) 1.18e-06 ± 1.5e-07 M, rate const. 8e+04 ± 5700 M^-1 s^-1, concentration(unknown compound) 5e-10 to 1e-08 M, rate const. 20 ± 3 s^-1, Km(m-Toluidine) 0.00025 ± 3e-05 M, kcat 20 ± 2 s^-1